Organisms with evidence: Centaurium erythraea
Source: PlantCyc 17.0

Steps:
1. 3-hydroxybenzoate + coenzyme A + ATP => 3-hydroxybenzoyl-CoA + pyrophosphate + AMP (EC 6.2.1.37)
   enzyme: 3-hydroxybenzoate-Coenzyme A ligase [Centaurium erythraea], gene not recorded; inhibited by Ca2+
2. H+ + 3-hydroxybenzoyl-CoA + malonyl-CoA => CO2 + 2,3',4,6-tetrahydroxybenzophenone + coenzyme A (EC 2.3.1.151)
   enzyme: benzophenone synthase [Centaurium erythraea], gene not recorded
3. 2,3',4,6-tetrahydroxybenzophenone + a reduced [NADPH-hemoprotein reductase] + dioxygen => 1,3,5-trihydroxyxanthone + an oxidized [NADPH-hemoprotein reductase] + H2O + H+ (EC 1.14.14)
   enzyme: xanthone synthase [Centaurium erythraea], gene not recorded; inhibited by plumbagin, carbon monoxide
4. 1,3,5-trihydroxyxanthone + a reduced [NADPH-hemoprotein reductase] + dioxygen => 1,3,5,6-tetrahydroxyxanthone + an oxidized [NADPH-hemoprotein reductase] + H2O (EC 1.14.14)
   enzyme: xanthone-6-hydroxylase [Centaurium erythraea], gene not recorded; activated by tetcyclacis (allosteric); inhibited by plumbagin, carbon monoxide
5. 1,3,5-trihydroxyxanthone + a reduced [NADPH-hemoprotein reductase] + dioxygen => 1,3,5,8-tetrahydroxyxanthone + an oxidized [NADPH-hemoprotein reductase] + H2O (EC 1.14.14)
   no enzyme is linked to this step in the database
   follows step 3

This is the pathway tetrahydroxyxanthone biosynthesis (from 3-hydroxybenzoate)

Identifier: PWY-5002
Pathway class: Xanthone Biosynthesis
Part of: superpathway of tetrahydroxyxanthone biosynthesis
Expected taxonomic range: Tracheophyta
References: PMID 11190384, 15179447, 10397461, 9459298, 10731018, 12846828, 11216850, 11882941, 12391565

Summary:
General Background: Xanthones are yellow pigments of phenolic origin restricted in occurrence to only a few families of higher plants and some fungi and lichens. The majority of xanthones is rarely glucosylated and has been found in basically two families of higher plants, the Clusiaceae (syn. Guttiferae) and Gentianaceae. However, xanthones also appear sporadically throughout the remainder of the plant kingdom. Xanthone-C-glucosides such as mangiferin are the exception with a much wider distribution among plants and also arising in ferns and fungi. Xanthones can be classified based on their oxygenation, prenylation and glucosylation pattern. The majority of xanthones isolated so far are of the tetraoxygenated-type which have been intensively studied in plants of the Guttiferae and Gentianaceae but are reported from 12 other plant families as well [PMID 11190384]. The restricted biosynthesis of xanthones and their plant-specific substitution pattern has been employed as a useful marker for systematic purposes, i.e. comparing the phyletic order of genera within the Guttiferae and chemotaxonomic differentiation between plant families. Xanthones posses a number of remarkable pharmacological traits and bioactivities (summarized in [PMID 11190384]) and have been used as, e.g. cardiovascular protective agents [PMID 15179447] and antitumor promotors [PMID 10397461]. Tetrahydroxylated xanthones can be induced by phytopathogens [PMID 12391565] and accumulate in calli and cell suspension upon treatment with plant hormones and supplements, such as naphtaleneacetic acid (NAA) in combination with kinetin. About the pathway: The biosynthesis of plant xanthones originates mainly from a mixed shikimate-acetate pathway, however xanthones entirely derived from acetate have also been reported in lower plants [PMID 11190384]. The main steps in the xanthone biosynthesis involve the condensation of shikimate and acetate moieties which constitute a benzophenone intermediate followed by a regioselective, oxidative mediated intra-molecular coupling to form the xanthone ring. The shikimate derivatives used as entry compounds for the tetrahydroxyxanthone biosynthesis differ in relation to the investigated plants (Hypericum androsaemum vs Centaurium erythraea) [PMID 11216850] [PMID 11882941]. These plants belong to different families that seem to have developed biosynthetic variants of the tetrahydroxyxanthone synthesis which involves enzymes of diverse regioselectivity and substrate preference and leads to varying intermediates [PMID 9459298]. The biosynthesis of tetrahydroxyxanthone via 3-hydroxybenzoate (this pathway) in Centaurium erythraea is obtained by the stepwise condensation of 3 malonyl-CoA and 3-hydroxybenzoyl-CoA to form an intermediate tetrahydroxybenzophenone. The crucial step in this biosynthesis is the cyclization of the benzophenone to form a xanthone, catalyzed by xanthon synthases. In Centaurium erythraea the xanthone synthase converts the tetrahydroxybenzophenone intermediate regioselective to 1,3,5-trihydroxyxanthone. Therefore all xanthones and their derivatives in Centaurium erythraea are 5-oxygenated in contrast to the constituents in the Hypericum androsaemum pathway (1,3,6,7-tetrahydroxyxanthone biosynthesis (from benzoyl-CoA)) which all carry a 7-hydroxy group. The last step in the biosynthesis of the tetrahydroxyxanthones is the introduction of a hydroxyl group to the C-ring of the xanthone skeleton. This reaction is carried out by the plant-specific Cytochrome P450-dependend monooxygenase, xanthone-6-hydroxylase, to form 1,3,5,6-tetrahydroxyxanthone [PMID 10731018]. Cell cultures of Centaurium erythraea furthermore accumulate 3,5,6,7,8-pentamethoxy-1-O-primeverosyl-xanthone as the main xanthone which implies two additional hydroxylation steps of the corresponding tetrahydroxyxanthone not yet described in the literature. Another representative of the Gentianaceae, chirayta (Swertia chirata), again hydroxylates 1,3,5-trihydroxyxanthone in the 8-position of the C-ring resulting in the major xanthone of this species 1,3,5,8-tetrahydroxyxanthone [PMID 12846828]. However, the enzyme and corresponding reaction involved remains to be characterized.
